# Malignant neoplasm of mouth
Organism: Homo sapiens
Source: DisGeNet, disease

Members (53):
1. ADH1B, ADH1C, ADH7, ANXA1, ANXA2, ANXA5, ATP7B, CCL2, CDKN2A, CLPTM1L, CRYAB, CYP1B1, DSPP, ENO1, FGA, GAPDH, GPN1, HMGCS2, HOXA5, HOXD10, HOXD11, HRAS, HSPA8, HSPB1, ICAM1, IL18, KRAS, KRT6B, LAMC3, LGALS7B, MGMT, MRPL13, MT1A, NAMPT, NDRG1, PGAM1, PIK3CA, PPIA, PRTFDC1, PTGS2, PTK2, RACK1, SERPINB3, SFN, SIRT3, SOD2, TIAM1, TP53, TPI1, TSC1
2. TSC2, UMPS, VDAC2